Trinitrotoluene
Homo sapiens, Comparative Toxicogenomics Database, MeSH D014303

Trinitrotoluene results in increased expression of mRNA:
- CYP1A1, DDIT3, FOS, GADD45A, MT2A (PMID 11409192)
- CAT, SOD2 (PMID 27322098)

Trinitrotoluene results in increased expression of protein:
- CAT (PMID 27322098)

Interactions in context:
- Trinitrotoluene results in increased expression of and results in increased activity of SOD2 protein (PMID 27322098)
